isobutyryl-ACP (cpd11545) in ModelSEED biochemistry

formula C15H27N2O8PRS, charge -2, mass 427.0

Synonyms: 2-methylpropionyl-ACP

Formed in:
- Isobutyryl-CoA + ACP <=> CoA + H+ + isobutyryl-ACP (rxn05408, EC 2.3.1.0)
Consumed in:
- Malonyl-acyl-carrierprotein- + isobutyryl-ACP <=> CO2 + ACP + 4-methyl-3-oxo-pentanoyl-ACP (rxn05409, EC 2.3.1.0)